One subsystem of iAM_Pc455, a genome-scale metabolic model of Plasmodium cynomolgi strain B: 4 reactions.
The model file names no subsystems; reactions are grouped by the subsystem or pathway that their identifiers have in BiGG, VMH, KEGG or MetaCyc, so a group may be only a fragment of its pathway.

Boundary reactions, cytosol, both ways: L-Citrulline; Nitric oxide; 1-deoxy-D-xylulose 5-phosphate.

Boundary reactions, chloroplast, both ways: Acetyl-CoA.

Subsystem: Intracellular source/sink